Candidate Homo sapiens genes, from OCR of the figure and alias matching: IGHG3, C3, ERVK-3, C5, ERCC8, CSH1, HSPA9, CSH2, ERCC6, TNF, TGFB1, TGFB2, TGFB3

Caption: Antibody‐dependent mechanisms. (A) IgG3 antibodies can exert their function by being recognized through their Fc by Fc (fragment crystallizable region) γ‐receptor (FCγR) (1, 2) or by binding to specific surface receptors influencing their activity, as occurs with M2‐adrenergic and β1‐adrenergic receptors (3). (B) Antibody‐mediated disease may also induce the activation of the complement system via the classical pathway ending in membrane attack complex (C5b‐9) formation and chemotaxis of myeloid cells, allowing inflammation, fibrosis, and tissue dysfunction promoting hypertrophy and arrhythmias. C5aR, C5a receptor; TNF‐α, tumour necrosis factor‐α; TGF‐β, transforming growth factor‐β. Original image created with BioRender®.
Paper: The role of B cells in heart failure and implications for future immunomodulatory treatment strategies. Gerardo García‐Rivas, et al. ESC Heart Fail. 2020 Aug;7(4):1387-1399. PMC7373901, F1
Pathway figure: Antibody‐dependent mechanisms
